Reaction: (2R,3S)-2-alkyl-3-hydroxyalkanoate:NADP+ oxidoreductase
KEGG reaction R11774

Equation:
(2R,3S)-2-Alkyl-3-hydroxyalkanoate + NADP+ <=> (R)-2-Alkyl-3-oxoalkanoate + NADPH + H+

Compounds:
NADPH (C00005, C21H30N7O17P3)
NADP+ (C00006, C21H29N7O17P3)
H+ (C00080, H)
(2R,3S)-2-Alkyl-3-hydroxyalkanoate (C21645)
(R)-2-Alkyl-3-oxoalkanoate (C21651, C3H2O3R2)

Enzymes:
2-alkyl-3-oxoalkanoate reductase (EC 1.1.1.412)

Cross-references:
RHEA: 54799
